Downstream effectors of the ErbB receptor signalling pathway
Two novel human anti-ErbB2 immunoagents are active on trastuzumab-resistant tumours. T Gelardi, et al. Br J Cancer. 2010 Feb 2;102(3):513-519. PMC2822937, Figure 7

Downstream effectors of the ErbB receptor signalling pathway. AKT, protein kinase B; MAPK, mitogen-activated protein kinase; MEK, MAPK/extracellular signal-related kinase; NF-κB, nuclear factor κB; PKC, protein kinase C; PI3K, phosphatidylinositol 3-kinase; PTEN, phosphatidylinositol-3,4,5-trisphosphate-3-phosphatase; STAT, signal transducer and activator of transcription.

Automatic matches of the figure's words to Homo sapiens gene names (unchecked): ERBB2, ERBB4, ERBB3, EGFR, GRB2, PTEN
